Category: Keloid
Organism: Homo sapiens
Source: DisGeNet, disease

Members (35):
ACTRT2, ALB, ARHGDIA, ASPN, CAPG, CLIC1, COL1A1, COL3A1, COL5A1, CRABP1, EIF5A, FGG, FOXL2, FTH1, FTL, HBD, LGALS1, MIF, MYDGF, MYL6B, NEDD4, PFN1, PRDX1, PRDX2, RAN, S100A10, S100A4, S100A8, S100A9, SERPINB5, SERPINF1, SFN, TAGLN, TPM1, TPSB2